MNXR191159: Phosphoglycerate kinase

Reaction: (2R)-3-phospho-glyceroyl phosphate (MNXM1364464) + ADP (MNXM40333) = ATP (MNXM3) + (2R)-3-phosphoglycerate (MNXM727604)
Mass and charge balanced.
Compounds:
- (2R)-3-phospho-glyceroyl phosphate (MNXM1364464; chebi:57604), C3H4O10P2, charge -4, SMILES O=C(OP(=O)([O-])[O-])[C@H](O)COP(=O)([O-])[O-]
- ADP (MNXM40333; chebi:456216), C10H12N5O10P2, charge -3, SMILES NC1=NC=NC2=C1N=CN2[C@@H]1O[C@H](COP(=O)([O-])OP(=O)([O-])[O-])[C@@H](O)[C@H]1O
- ATP (MNXM3; chebi:30616), C10H12N5O13P3, charge -4, SMILES NC1=NC=NC2=C1N=CN2[C@@H]1O[C@H](COP(=O)([O-])OP(=O)([O-])OP(=O)([O-])[O-])[C@@H](O)[C@H]1O
- (2R)-3-phosphoglycerate (MNXM727604; chebi:58272), C3H4O7P, charge -3, SMILES O=C([O-])[C@H](O)COP(=O)([O-])[O-]
EC numbers: 2.7.2.10 (phosphoglycerate kinase (GTP)); 2.7.2.3 (phosphoglycerate kinase)

The same reaction in each source database:
- BiGG PGK (Phosphoglycerate kinase): 3-Phospho-D-glyceroyl phosphate + ADP C10H12N5O10P2 = 3-Phospho-D-glycerate + ATP C10H12N5O13P3
- BiGG PGKf (Phosphoglycerate kinase, flagellar): 3-Phospho-D-glycerate + ATP C10H12N5O13P3 = 3-Phospho-D-glyceroyl phosphate + ADP C10H12N5O10P2
- BiGG PGKg (Phosphoglyceratekinase): ATP C10H12N5O13P3 + 3-Phospho-D-glycerate = ADP C10H12N5O10P2 + 3-Phospho-D-glyceroyl phosphate
- BiGG PGKh (Phosphoglycerate kinase, chloroplast): 3-Phospho-D-glycerate + ATP C10H12N5O13P3 = 3-Phospho-D-glyceroyl phosphate + ADP C10H12N5O10P2
- BiGG PGKm (Phosphoglycerate kinase, mitochondrial): ATP C10H12N5O13P3 + 3-Phospho-D-glycerate = ADP C10H12N5O10P2 + 3-Phospho-D-glyceroyl phosphate
- KEGG R01512 (ATP:3-phospho-D-glycerate 1-phosphotransferase): ATP + 3-Phospho-D-glycerate <=> ADP + 3-Phospho-D-glyceroyl phosphate
- MetaCyc PHOSGLYPHOS-RXN: 3-phospho-D-glycerate + ATP <=> 3-phospho-D-glyceroyl phosphate + ADP
- Rhea 14801: (2R)-3-phosphoglycerate + ATP = (2R)-3-phospho-glyceroyl phosphate + ADP
- SABIO-RK 7644: ATP + 3-Phospho-D-glycerate = ADP + 3-Phospho-D-glyceroyl phosphate
- ModelSEED rxn01100 (ATP:3-phospho-D-glycerate 1-phosphotransferase; 3-PGK; 3-phosphoglycerate kinase; 3-phosphoglycerate phosphokinase; 3-phosphoglyceric acid kinase; 3-phosphoglyceric acid phosphokinase; 3-phosphoglyceric kinase; ATP-3-phospho-D-glycerate-1-phosphotransferase; ATP:D-3-phosphoglycerate 1-phosphotransferase; R01512; glycerate 3-phosphate kinase; glycerophosphate kinase; phosphoglycerate kinase; phosphoglyceratekinase; phosphoglyceric acid kinase; phosphoglyceric kinase; phosphoglycerokinase): ATP + 3-Phosphoglycerate = ADP + 1,3-Bisphospho-D-glycerate
- ModelSEED rxn20544 (3-PGK; 3-phosphoglycerate kinase; 3-phosphoglycerate phosphokinase; 3-phosphoglyceric acid kinase; 3-phosphoglyceric acid phosphokinase; 3-phosphoglyceric kinase; ATP-3-phospho-D-glycerate-1-phosphotransferase; ATP:3-phospho-D-glycerate 1-phosphotransferase; ATP:D-3-phosphoglycerate 1-phosphotransferase; PHOSGLYPHOS-RXN.d; glycerate 3-phosphate kinase; glycerophosphate kinase; phosphoglycerate kinase; phosphoglyceratekinase; phosphoglyceric acid kinase; phosphoglyceric kinase; phosphoglycerokinase): ATP + 3-Phosphoglycerate = ADP + 1,3-Bisphospho-D-glycerate
- ModelSEED rxn35241 (phosphoglycerate kinase, mitochondrial; 3-PGK; 3-phosphoglycerate kinase; 3-phosphoglycerate phosphokinase; 3-phosphoglyceric acid kinase; 3-phosphoglyceric acid phosphokinase; 3-phosphoglyceric kinase; ATP-3-phospho-D-glycerate-1-phosphotransferase; ATP:3-phospho-D-glycerate 1-phosphotransferase; ATP:D-3-phosphoglycerate 1-phosphotransferase; R_PGKm; glycerate 3-phosphate kinase; glycerophosphate kinase; phosphoglycerate kinase; phosphoglyceratekinase; phosphoglyceric acid kinase; phosphoglyceric kinase; phosphoglycerokinase): ADP + 1,3-Bisphospho-D-glycerate = ATP + 3-Phosphoglycerate
- ModelSEED rxn38256 (PHOSGLYPHOS-RXN.e; 3-PGK; 3-phosphoglycerate kinase; 3-phosphoglycerate phosphokinase; 3-phosphoglyceric acid kinase; 3-phosphoglyceric acid phosphokinase; 3-phosphoglyceric kinase; ATP-3-phospho-D-glycerate-1-phosphotransferase; ATP:3-phospho-D-glycerate 1-phosphotransferase; ATP:D-3-phosphoglycerate 1-phosphotransferase; glycerate 3-phosphate kinase; glycerophosphate kinase; phosphoglycerate kinase; phosphoglyceratekinase; phosphoglyceric acid kinase; phosphoglyceric kinase; phosphoglycerokinase): ATP + 3-Phosphoglycerate = ADP + 1,3-Bisphospho-D-glycerate
- ModelSEED rxn38257 (PHOSGLYPHOS-RXN.n; 3-PGK; 3-phosphoglycerate kinase; 3-phosphoglycerate phosphokinase; 3-phosphoglyceric acid kinase; 3-phosphoglyceric acid phosphokinase; 3-phosphoglyceric kinase; ATP-3-phospho-D-glycerate-1-phosphotransferase; ATP:3-phospho-D-glycerate 1-phosphotransferase; ATP:D-3-phosphoglycerate 1-phosphotransferase; glycerate 3-phosphate kinase; glycerophosphate kinase; phosphoglycerate kinase; phosphoglyceratekinase; phosphoglyceric acid kinase; phosphoglyceric kinase; phosphoglycerokinase): ATP + 3-Phosphoglycerate = ADP + 1,3-Bisphospho-D-glycerate
- VMH PGK: ATP + 3-Phospho-D-glycerate => ADP + 3-Phospho-D-glyceroyl phosphate
